Reaction: NADH + H+ + 2 Nitric oxide <-> NAD+ + H2O + Nitrous oxide (SABIO-RK)

Clostridium acetobutylicum: NADH oxidase (H2O-forming) (EC 1.6.3.4), fprA2 (Q97GC0). Source: Reductive dioxygen scavenging by flavo-diiron proteins of Clostridium acetobutylicum (PMID 19084524).
  - H+ + Nitric oxide + NADH => H2O + NAD+ + Nitrous oxide; cofactor Riboflavin-5-phosphate; rate law Michaelis-Menten; recombinant; 23 °C; kcat/Km(Nitric oxide) 1e+06 M^-1 s^-1, concentration(NADH) 0.0002 M, Km(Nitric oxide) 4e-05 M, concentration(Nitric oxide) 0 to 0.0001 M, kcat 34 s^-1, concentration(unknown compound) 4e-08 M
Cupriavidus necator: nitric oxide reductase [NAD(P), nitrous oxide-forming] (EC 1.7.1.14), hmp (P39662). Source: Nitric-oxide dioxygenase activity and function of flavohemoglobins. sensitivity to nitric oxide and carbon monoxide inhibition (PMID 10922365).
  - Nitric oxide + H+ + NADH => H2O + NAD+ + Nitrous oxide; cofactor FAD; pH 7.8, 37 °C; concentration(Nitric oxide) 5e-06 M, concentration(NADH) 0.0001 M, concentration(FAD) 1e-06 M, kcat 0.03 s^-1
Escherichia coli: nitric oxide reductase [NAD(P), nitrous oxide-forming] (EC 1.7.1.14), hmp (P24232). Source: Steady-state and transient kinetics of Escherichia coli nitric-oxide dioxygenase (flavohemoglobin). The B10 tyrosine hydroxyl is essential for dioxygen binding and catalysis (PMID 10777548).
  - H+ + Nitric oxide + NADH => Nitrous oxide + H2O + NAD+; cofactor FAD, Heme; concentration(Nitric oxide) 5e-06 M, concentration(FAD) 1e-06 M, concentration(NADH) 0.0001 M, Vmax 0.14 s^-1
  - Nitric oxide + NADH + H+ => H2O + NAD+ + Nitrous oxide; cofactor Heme, FAD
Escherichia coli: nitric oxide reductase [NAD(P), nitrous oxide-forming] (EC 1.7.1.14), hmp (P24232). Source: Nitric-oxide dioxygenase activity and function of flavohemoglobins. sensitivity to nitric oxide and carbon monoxide inhibition (PMID 10922365).
  - NADH + H+ + Nitric oxide => NAD+ + H2O + Nitrous oxide; cofactor FAD; pH 7.8, 37 °C; concentration(NADH) 0.0001 M, kcat 0.12 s^-1, concentration(FAD) 1e-06 M, concentration(Nitric oxide) 5e-06 M
Escherichia coli: nitric oxide reductase [NAD(P), nitrous oxide-forming] (EC 1.7.1.14), hmp (P24232). Source: Escherichia coli flavohaemoglobin (Hmp) with equistoichiometric FAD and haem contents has a low affinity for dioxygen in the absence or presence of nitric oxide (PMID 11139382).
  - NADH + Nitric oxide + H+ => NAD+ + Nitrous oxide + H2O; pH 7, 37 °C; concentration(Nitric oxide) 3.6e-05 M, kcat 0.2 s^-1, concentration(NADH) 0.0005 M
  - Nitric oxide + H+ + NADH => Nitrous oxide + H2O + NAD+; inhibited by Cyanide; rate law Inhibition; pH 7, 37 °C; concentration(NADH) 0.0005 M, concentration(Cyanide) 0.0001 M, kcat 0.15 ± 0.07 s^-1, concentration(Nitric oxide) 3.6e-05 M
Fusarium oxysporum: nitric oxide reductase (cytochrome c) (EC 1.7.2.5), CYP55A1 (P23295). Source: D88A mutant of cytochrome P450nor provides kinetic evidence for direct complex formation with electron donor NADH (PMID 15233785).
  - NADH + Nitric oxide + H+ => NAD+ + H2O + Nitrous oxide
Saccharomyces cerevisiae: nitric oxide reductase [NAD(P), nitrous oxide-forming] (EC 1.7.1.14), YHB1 (P39676). Source: Nitric-oxide dioxygenase activity and function of flavohemoglobins. sensitivity to nitric oxide and carbon monoxide inhibition (PMID 10922365).
  - Nitric oxide + NADH + H+ => NAD+ + Nitrous oxide + H2O; cofactor FAD; pH 7.8, 37 °C; concentration(FAD) 1e-06 M, concentration(NADH) 0.0001 M, concentration(Nitric oxide) 5e-06 M, kcat 0.02 s^-1